Tmod1 (MGI:MGI:98775)
Organism: Mus musculus
Type: Gene Ontology causal activity model

Annotated activities:
- Tmod1 acts causally upstream of or within adult locomotory behavior [mutant phenotype: PMID 20368620]
- Tmod1 acts causally upstream of or within myofibril assembly (occurs in heart) [mutant phenotype: PMID 14657235]
- Tmod1 acts causally upstream of or within not skeletal muscle myosin thick filament assembly (occurs in heart) [mutant phenotype: PMID 14657235]
- Tmod1 acts causally upstream of or within muscle contraction [mutant phenotype: PMID 20368620]
- Tmod1 has tropomyosin binding [direct assay: PMID 20368620]
Other statements:
- Tmod1 (located in cortical cytoskeleton (part of erythrocyte)) [direct assay: PMID 18723693]
- Tmod1 (located in cytoskeleton) [author statement supported by traceable reference: PMID 8618961]
- Tmod1 (located in membrane (part of erythrocyte)) [direct assay: PMID 18723693]
- Tmod1 (located in myofibril (part of heart)) [direct assay: PMID 14657235]
- Tmod1 (located in sarcomere (part of cardiac muscle cell)) [direct assay: PMID 24840128]